Mechanisms of gap filling
Homologous recombination maintenance of genome integrity during DNA damage tolerance. Félix Prado. Mol Cell Oncol. 2014 Apr-Jun;1(2):e957039. PMC4905194, F2

Mechanisms of gap filling. A replication fork block leads to Rad6/Rad18-dependent PCNA monoubiquitination (A), which targets a specialized polymerase able to insert a correct or incorrect nucleotide opposite the lesion (translesion synthesis) (B). Alternatively, Rad51 and Rad5 can promote ssDNA gap filling by a mechanism that employs the intact sister chromatid to circumvent the lesion through the formation and subsequent dissolution of hemicatenanes (C–H). Hemicatenane formation requires the ssDNA binding complex replication protein A (RPA), the recombination proteins Rad51, Rad52, Rad55, Rad57, the Shu complex, Rad53-dependent phosphorylation of Rad55, Rad54, the nuclease Exo1, the polyubiquitin ligase activity of Rad5, the DNA bending activity of the high mobility group protein Hmo1, the cyclin-dependent kinase Cdc28, and Pol δ, but neither Pol ε nor the TLS polymerases. Dissolution of hemicatenanes requires the Sgs1/Top3/Rmi1 complex together with Ubc9/Mms21-dependent sumoylation of the DNA repair Smc5-6 complex. An alternative, Rad5-independent, Rad17/Mec3/Ddc1-dependent salvage HR pathway, which is inhibited in S phase by sumoPCNA-dependent recruitment of Srs2, might be operating through the formation and further resolution of HJs (C–I). See text for more details. * It should be noted that Rad51-strand invasion does not require PCNA monoubiquitination.

Automatic matches of the figure's words to Homo sapiens gene names (unchecked): PCNA, RAD18, POLE, RAD51, SRS2, RMI1, MUS81
